An enzyme

## Reaction
- N,N'-diacetylchitobiose + H2O = beta-D-glucosaminyl-(1->4)-N-acetyl-D-glucosamine + acetate

## Reactions in KEGG
- Chitobiose + H2O <=> beta-D-Glucosaminyl-(1->4)-N-acetyl-D-glucosamine + Acetate (R12671)

## Substrates
- N,N'-diacetylchitobiose; H2O

## Products
- beta-D-glucosaminyl-(1->4)-N-acetyl-D-glucosamine; acetate

Name of this enzyme: N,N'-diacetylchitobiose non-reducing end deacetylase
EC 3.5.1.136
Class: Hydrolases > Acting on carbon-nitrogen bonds, other than peptide bonds > In linear amides
Systematic name: N,N'-diacetylchitobiose non-reducing end acetylhydrolase
Also called: diacetylchitobiose deacetylase (ambiguous); cda (gene name)

## Comment
- The enzyme, characterized from the archaeons Thermococcus kodakarensis and Pyrococcus horikoshii, deacetylates the non-reducing residue of N,N'-diacetylchitobiose, the end product of the archaeal chitinase, to produce beta-D-glucosaminyl-(1->4)-N-acetyl-D-glucosamine. This is in contrast to EC 3.5.1.105, chitin disaccharide deacetylase, which deacetylates N,N'-diacetylchitobiose at the reducing residue to produce N-acetyl-beta-D-glucosaminyl-(1->4)-D-glucosamine.

## Orthologs
- N,N'-diacetylchitobiose non-reducing end deacetylase (dac, K22408)

## History
- EC 3.5.1.136 created 2020

## References
- Tanaka T et al. Concerted action of diacetylchitobiose deacetylase and exo-beta-D-glucosaminidase in a novel chitinolytic pathway in the hyperthermophilic archaeon Thermococcus kodakaraensis KOD1. J Biol Chem 279:30021-7 (2004) PMID:15136574
- Mine S et al. Expression, refolding, and purification of active diacetylchitobiose deacetylase from Pyrococcus horikoshii. Protein Expr Purif 84:265-9 (2012) PMID:22713621
- Nakamura T et al. Substrate recognition of N,N'-diacetylchitobiose deacetylase from Pyrococcus horikoshii. J Struct Biol 195:286-293 (2016) PMID:27456364
